Protein kinase coding genes

Organism: Plasmodium falciparum 3D7
Source: Malaria Parasite Metabolic Pathways (MPMP)

Category: Biochemistry > Post-translational - Single amino acid modification

Roles in the map and the genes that fill them:
- PF3D7_1201600: NIMA related kinase 3
- PF3D7_0605300: erine/threonine protein kinase ark1
- PF3D7_0719200: NIMA related kinase 4
- PF3D7_0525900
- PF3D7_1228300: NIMA related kinase 1
- PF3D7_1246900
- PF3D7_0934800: cAMP-dependent protein kinase catalytic subunit
- PF3D7_1436600: cGMP-dependent protein kinase
- PF3D7_1356800: serine/threonine protein kinase ark3, putative
- PF3D7_0309200: serine/threonine protein kinase ark2, putative
- PF3D7_1145200: serine/threonine protein kinase, putative
- PF3D7_1121900: 3-phosphoinositide-dependent protein kinase 1
- PF3D7_1423600: calcium-dependent protein kinase, putative
- PF3D7_0610600: calcium-dependent protein kinase 2
- PF3D7_1337800: calcium-dependent protein kinase 5, CDPK5
- PF3D7_0310100: calcium-dependent protein kinase 3, CDPK3
- PF3D7_0717500: calcium-dependent protein kinase 4, CDPK4
- PF3D7_0217500: Calcium-dependent protein kinases; CDPK1
- PF3D7_0321400: pseudo protein kinase 1, putative
- PF3D7_0214600: serine/threonine protein kinase stk2, putative
- PF3D7_0311400
- PF3D7_1123100: calcium-dependent protein kinase 7
- PF3D7_1104900: calcium/calmodulin-dependent protein kinase, putative
- PF3D7_1122800: calcium-dependent protein kinase 6
- PF3D7_0704500: serine/threonine protein kinase, putative
- PF3D7_1136500: casein kinase 1
- PF3D7_1014400: MO15-related protein kinase
- PF3D7_1356900: protein kinase 5
- PF3D7_0615500: cdc2-related protein kinase 5
- PF3D7_0417800
- PF3D7_0317200: cdc2-related protein kinase 4
- PF3D7_0415300: cdc2-related protein kinase 3
- PF3D7_1337100: protein kinase 6
- PF3D7_0105800: cyclin-dependent kinases regulatory subunit, putative
- PF3D7_0503500: protein kinase, putative
- PF3D7_1106800: pseudo-tyrosine kinase-like protein
- PF3D7_1445400: protein serine/threonine kinase-1
- PF3D7_0302100: serine/threonine protein kinase
- PF3D7_1443000: serine/threonine protein kinase
- PF3D7_1338900: serine/threonine protein kinase, putative
- PF3D7_1114700: cyclin-dependent-like kinase clk3
- PF3D7_0821100: protein kinase 1
- PF3D7_1316000: protein kinase, putative
- PF3D7_1108400
- PF3D7_0312400
- PF3D7_1113900: mitogen-activated protein kinase 2
- PF3D7_1431500: mitogen-activated protein kinase 1
- PF3D7_1349300
- PF3D7_1238900: protein kinase 2
- PF3D7_0628200: eukaryotic translation initiation factor 2-alpha kinase
- PF3D7_0926300: protein kinase, putative
- PF3D7_0926000: protein kinase, putative
- PF3D7_0715300: calcium/calmodulin-dependent protein kinase, putative
- PF3D7_1247500: serine/threonine protein kinase, putative
- PF3D7_1454300: snf1-related serine/threonine protein kinase kin
- PF3D7_0213400
- PF3D7_1474700
- PF3D7_1441300: serine/threonine protein kinase, putative
- PF3D7_1444500: eukaryotic initiation factor 2alpha kinase 1
- PF3D7_1331000: protein kinase, putative
- PF3D7_0107600: eukaryotic translation initiation factor 2-alpha kinase 2
- PF3D7_1315100: serine/threonine protein kinase PK9
- PF3D7_0928800: serine/threonine protein kinase, putative
- PF3D7_0718100: exported serine/threonine protein kinase
- PF3D7_0211700: tyrosine kinase-like protein, putative
- PF3D7_0623800: tyrosine kinase-like protein, putative
- PF3D7_0926100: protein kinase, putative
- PF3D7_0203100: protein kinase, putative
- PF3D7_1148000: serine/threonine protein kinase, putative
- PF3D7_1121300: tyrosine kinase-like protein
- PF3D7_1433900: protein kinase, putative
- PF3D7_1428500: protein kinase, putative
- PF3D7_1450000: serine/threonine protein kinase, putative
- PF3D7_0424700: serine/threonine protein kinase, FIKK family
- PF3D7_1039000: serine/threonine protein kinase, FIKK family
- PF3D7_1016400: serine/threonine protein kinase, FIKK family
- PF3D7_0301200
- PF3D7_1149300: serine/threonine protein kinase, FIKK family
- PF3D7_0102600
- PF3D7_1476400
- PF3D7_0902500: serine/threonine protein kinase, FIKK family
- PF3D7_0424500: serine/threonine protein kinase, FIKK family
- PF3D7_1200800: serine/threonine protein kinase, FIKK family
- PF3D7_0902300: serine/threonine protein kinase, FIKK family
- PF3D7_0902600: serine/threonine protein kinase, FIKK family
- PF3D7_0902200: serine/threonine protein kinase, FIKK family
- PF3D7_0726200: serine/threonine protein kinase, FIKK family
- PF3D7_0731400
- PF3D7_0805700: serine/threonine protein kinase, FIKK family
- PF3D7_0902000
- PF3D7_0500900: serine/threonine protein kinase, FIKK family
- PF3D7_0902400: serine/threonine protein kinase, FIKK family
- PF3D7_0902100: serine/threonine protein kinase, FIKK family
- PF3D7_1371700: serine/threonine protein kinase, FIKK family fikk13
- PF3D7_0810200: ABC1 family, putative, ABCK1
- PF3D7_1414500: atypical protein kinase, ABC-1 family, putative
- PF3D7_1230900: serine/threonine protein kinase RIO1, putative
- PF3D7_0420100: serine/threonine protein kinase RIO2
- PF3D7_0724600: protein kinase, putative
- PF3D7_1103700: casein kinase II beta chain
- PF3D7_1342400
- PF3D7_1463700: cyclin 1
- PF3D7_1304700: cyclin
- PF3D7_0518400: cyclin
- PF3D7_1223100: cAMP-dependent protein kinase regulatory subunit
- PF3D7_1227500
- PF3D7_0803300: mitogen-activated protein kinase organizer 1, putative
- PF3D7_0817500: histidine triad nucleotide-binding protein 1
- PF3D7_0511700: EKC/KEOPS complex subunit CGI121
